Caption: The MAPK signaling pathway (figure modified from Taieb et al. [] CC BY licence). a MAPK pathway: signal enhancement in the presence of an activating BRAF mutation. b Inhibition of BRAF activated by mutation leading to suppression of the ERK-mediated negative feedback loop and reactivation of the MAPK signaling pathway via CRAF. c Counteracting resistance mechanisms: mechanism of action of combined BRAF and EGFR blockade. BRAF rapidly accelerated fibrosarcoma isoform B; CRAF rapidly accelerated fibrosarcoma isoform C; EGFR epidermal growth factor receptor; ERK extracellular signal-regulated kinase; MAPK mitogen-activated protein kinase; MEK MAPK/ERK kinase; RAS rat sarcoma protooncogene
Paper: BRAF testing in metastatic colorectal carcinoma and novel, chemotherapy-free therapeutic options. Michael Hummel, et al. Pathologe. 2021;42(Suppl 1):98-109. PMC8571135, F1
Pathway figure: BRAF testing in metastatic colorectal carcinoma and novel, chemotherapy-free therapeutic options
